Curated chemical-gene interactions, Comparative Toxicogenomics Database (part 9 of 9)
Organism: Homo sapiens

- the compound results in increased negative regulation of superoxide dismutase activity, in Erythrocytes (PMID 22867017)
- [[Tretinoin co-treated with BDNF protein] results in increased neuron development] which results in increased abundance of the compound, in Cell Line, Tumor, Neurons (PMID 39275926)
- the compound inhibits the reaction [Particulate Matter affects neuron projection extension], in Neurons, Cell Line, Tumor (PMID 28153600)
- Dactinomycin promotes the reaction [[Zinostatin co-treated with the compound] results in increased nucleic acid phosphodiester bond hydrolysis] (PMID 9345283)
- [Zinostatin co-treated with the compound] results in increased nucleic acid phosphodiester bond hydrolysis (PMID 9345283)
- [Buthionine Sulfoximine results in decreased abundance of the compound] promotes the reaction [sodium arsenite affects positive regulation of apoptotic process], in Skin, Cell Line, Tumor (PMID 18328521)
- the compound inhibits the reaction [Copper Sulfate promotes the reaction [Disulfiram results in increased positive regulation of apoptotic process]], in Prostate, Cell Line, Tumor (PMID 25320179)
- the compound inhibits the reaction [[Dexamethasone co-treated with ascorbate-2-phosphate co-treated with beta-glycerophosphoric acid co-treated with Cholecalciferol] results in increased positive regulation of apoptotic process], in Bone and Bones, Cell Line, Tumor (PMID 22940495)
- the compound inhibits the reaction [Disulfiram results in increased positive regulation of apoptotic process], in Prostate, Cell Line, Tumor (PMID 25320179)
- the compound inhibits the reaction [Methotrexate results in increased positive regulation of apoptotic process], in MCF-7 Cells (PMID 23675469)
- the compound inhibits the reaction [Veratridine promotes the reaction [Methotrexate results in increased positive regulation of apoptotic process]], in MCF-7 Cells (PMID 23675469)
- the compound inhibits the reaction [Ivermectin results in increased positive regulation of autophagic cell death], in Neuroglia, Cell Line, Tumor (PMID 34904774)
- the compound inhibits the reaction [[Dexamethasone co-treated with ascorbate-2-phosphate co-treated with beta-glycerophosphoric acid co-treated with Cholecalciferol] results in increased positive regulation of biomineral tissue development], in Bone and Bones, Cell Line, Tumor (PMID 22940495)
- the compound deficiency inhibits the reaction [ABCC4 protein inhibits the reaction [2,6-dibromobenzoquinone results in increased positive regulation of cell death]], in HEK293 Cells (PMID 28885828)
- the compound deficiency inhibits the reaction [ABCC4 protein inhibits the reaction [2,6-dichloro-(1,4)benzoquinone results in increased positive regulation of cell death]], in HEK293 Cells (PMID 28885828)
- the compound deficiency promotes the reaction [2,6-dibromobenzoquinone results in increased positive regulation of cell death], in Urinary Bladder, Tumor Cells, Cultured, Cell Line (PMID 24812012)
- the compound deficiency promotes the reaction [2,6-dichlorobenzoquinone results in increased positive regulation of cell death], in Urinary Bladder, Tumor Cells, Cultured, Cell Line (PMID 24812012)
- the compound inhibits the reaction [2,6-dibromobenzoquinone results in increased positive regulation of cell death], in Urinary Bladder, Tumor Cells, Cultured, Cell Line (PMID 24812012)
- the compound inhibits the reaction [2,6-dibromobenzoquinone results in increased positive regulation of cell death], in HEK293 Cells (PMID 28885828)
- the compound inhibits the reaction [2,6-dichloro-(1,4)benzoquinone results in increased positive regulation of cell death], in HEK293 Cells (PMID 28885828)
- the compound inhibits the reaction [2,6-dichlorobenzoquinone results in increased positive regulation of cell death], in Urinary Bladder, Tumor Cells, Cultured, Cell Line (PMID 24812012)
- the compound inhibits the reaction [Acrolein results in increased positive regulation of cell death], in Lung, Cell Line, Tumor (PMID 28109747)
- the compound inhibits the reaction [[Carbamazepine co-treated with Sertraline] results in increased positive regulation of cell death], in Brain, Microvessels, Endothelial Cells, Cells, Cultured (PMID 25656284)
- the compound inhibits the reaction [[CD40LG protein co-treated with IL4 protein] results in increased positive regulation of cell population proliferation], in Lymphoid Progenitor Cells, Tumor Cells, Cultured (PMID 27634759)
- the compound inhibits the reaction [selenocystine results in decreased positive regulation of double-strand break repair via homologous recombination], in Hep G2 Cells (PMID 35863474)
- [the compound binds to 4-hydroxy-7-oxo-5-heptenoic acid lactone] which results in increased positive regulation of endothelial cell migration, in Human Umbilical Vein Endothelial Cells, Cells, Cultured (PMID 27806561)
- [the compound binds to 4-hydroxy-7-oxo-5-heptenoic acid lactone] which results in increased positive regulation of endothelial cell proliferation, in Human Umbilical Vein Endothelial Cells, Cells, Cultured (PMID 27806561)
- [Acetylcysteine results in increased positive regulation of glutathione biosynthetic process] inhibits the reaction [Heptachlor results in decreased abundance of the compound], in Kidney Tubules, Proximal, Epithelial Cells, Cell Line, Transformed (PMID 30719927)
- [Inositol co-treated with Folic Acid co-treated with the compound co-treated with Selenium co-treated with Ascorbic Acid co-treated with Vitamin E co-treated with Zinc co-treated with Lutein] results in increased positive regulation of glutathione peroxidase activity, in Follicular Fluid (PMID 26545973)
- the compound inhibits the reaction [Palmitates results in increased positive regulation of I-kappaB kinase/NF-kappaB signaling], in Human Umbilical Vein Endothelial Cells (PMID 23504962)
- [Inositol co-treated with Folic Acid co-treated with the compound co-treated with Selenium co-treated with Ascorbic Acid co-treated with Vitamin E co-treated with Zinc co-treated with Lutein] results in increased positive regulation of meiotic cell cycle process involved in oocyte maturation, in Ovary (PMID 26545973)
- the compound inhibits the reaction [Palmitates results in decreased positive regulation of mitochondrial membrane potential], in Human Umbilical Vein Endothelial Cells (PMID 23504962)
- the compound inhibits the reaction [[Dexamethasone co-treated with ascorbate-2-phosphate co-treated with beta-glycerophosphoric acid co-treated with Cholecalciferol] results in increased positive regulation of necrotic cell death], in Bone and Bones, Cell Line, Tumor (PMID 22940495)
- the compound inhibits the reaction [Diquat results in increased positive regulation of necrotic cell death], in Kidney Cortex, Kidney Tubules, Proximal, Epithelial Cells, Cell Line, Mitochondria (PMID 38128689)
- [Tretinoin results in increased positive regulation of neutrophil differentiation] which results in increased abundance of the compound, in HL-60 Cells (PMID 31356851)
- the compound inhibits the reaction [Diquat results in increased positive regulation of reactive oxygen species biosynthetic process], in Kidney Cortex, Kidney Tubules, Proximal, Epithelial Cells, Cell Line, Mitochondria (PMID 38128689)
- the compound inhibits the reaction [Hydrogen Peroxide results in increased positive regulation of reactive oxygen species biosynthetic process], in T-Lymphocytes, Cell Line, Tumor (PMID 16151469)
- the compound inhibits the reaction [LY 293111 results in increased positive regulation of reactive oxygen species biosynthetic process], in T-Lymphocytes, Cell Line, Tumor (PMID 16151469)
- the compound inhibits the reaction [Palmitates results in increased positive regulation of reactive oxygen species biosynthetic process], in Human Umbilical Vein Endothelial Cells (PMID 23504962)
- [GGT1 protein results in increased metabolism of the compound] promotes the reaction [Asbestos, Crocidolite results in increased positive regulation of superoxide anion generation] (PMID 31388672)
- the compound inhibits the reaction [tianeptine results in increased protein modification process], in Liver, Microsomes (PMID 2383287)
- the compound inhibits the reaction [1,1-bis(3'-indolyl)-1-(4-hydroxyphenyl)methane results in increased reactive oxygen species biosynthetic process], in Pancreas, Cell Line, Tumor (PMID 24515801)
- the compound inhibits the reaction [Camptothecin results in increased reactive oxygen species biosynthetic process], in Prostate, Cell Line, Tumor (PMID 30851366)
- the compound inhibits the reaction [NR4A1 protein affects reactive oxygen species biosynthetic process], in Pancreas, Cell Line, Tumor (PMID 24515801)
- the compound inhibits the reaction [TXNDC5 protein affects reactive oxygen species biosynthetic process], in Pancreas, Cell Line, Tumor (PMID 24515801)
- the compound inhibits the reaction [[Doxorubicin affects reactive oxygen species metabolic process] which results in increased abundance of Reactive Oxygen Species], in A549 Cells, Intracellular Space (PMID 35478211)
- the compound inhibits the reaction [Doxorubicin results in increased reactive oxygen species metabolic process], in MCF-7 Cells (PMID 22927544)
- the compound inhibits the reaction [[Ethanol affects reactive oxygen species metabolic process] which results in increased abundance of Reactive Oxygen Species], in A549 Cells, Intracellular Space (PMID 35478211)
- the compound inhibits the reaction [[Hydrogen Peroxide affects reactive oxygen species metabolic process] which results in increased abundance of Reactive Oxygen Species], in A549 Cells, Intracellular Space (PMID 35478211)
- the compound inhibits the reaction [[rubimaillin affects reactive oxygen species metabolic process] which results in increased abundance of Reactive Oxygen Species], in Hep G2 Cells (PMID 35007525)
- [toxoflavin co-treated with the compound] results in increased reactive oxygen species metabolic process (PMID 35840659)
- [[toxoflavin co-treated with the compound] results in increased reactive oxygen species metabolic process] which results in increased abundance of Reactive Oxygen Species (PMID 35840659)
- Glucose inhibits the reaction [the compound results in decreased regulation of blood pressure], in Cardiovascular System (PMID 9201603)
- the compound results in decreased regulation of blood pressure, in Cardiovascular System (PMID 9201603)
- the compound inhibits the reaction [Smoke analog affects regulation of calcium ion transport], in Endothelial Cells, Cell Line (PMID 25758670)
- [Cantharidin affects regulation of cellular metabolic process] which results in decreased abundance of the compound, in Hepatocytes, Cell Line (PMID 32726682)
- [epigallocatechin gallate affects regulation of cellular metabolic process] which results in decreased abundance of the compound, in HT29 Cells (PMID 32512070)
- [Zoledronic Acid affects regulation of cellular metabolic process] which results in decreased abundance of the compound, in Kidney Tubules, Proximal, Epithelial Cells, Cell Line (PMID 28871336)
- the compound inhibits the reaction [1-(2-cyano-3,12-dioxooleana-1,9-dien-28-oyl) imidazole results in increased regulation of mitochondrial membrane potential], in Cell Line, Tumor, Pancreas (PMID 16118208)
- the compound inhibits the reaction [7-ketocholesterol results in decreased regulation of mitochondrial membrane potential], in Monocytes, U937 Cells (PMID 10754270)
- the compound inhibits the reaction [Bortezomib results in decreased regulation of mitochondrial membrane potential], in Killer Cells, Natural (PMID 19229052)
- [Doxorubicin results in decreased response to doxorubicin] which results in increased abundance of the compound, in Intestine, Large, Cell Line, Tumor (PMID 31563593)
- Deferoxamine inhibits the reaction [[the compound co-treated with Iron] results in increased response to oxidative stress], in U937 Cells (PMID 12030366)
- [the compound co-treated with Iron] results in increased response to oxidative stress, in U937 Cells (PMID 12030366)
- [Okadaic Acid results in increased response to oxidative stress] which results in decreased abundance of the compound, in HeLa Cells (PMID 19084044)
- serine-borate complex inhibits the reaction [[the compound co-treated with Iron] results in increased response to oxidative stress], in U937 Cells (PMID 12030366)
- Vitamin E inhibits the reaction [[the compound co-treated with Iron] results in increased response to oxidative stress], in U937 Cells (PMID 12030366)
- the compound results in decreased response to xenobiotic stimulus, in MCF-7 Cells (PMID 23675469)
- [the compound results in decreased response to xenobiotic stimulus] which results in decreased susceptibility to Methotrexate, in MCF-7 Cells (PMID 23675469)
- the compound inhibits the reaction [Hydrogen Peroxide results in increased S-adenosylmethionine metabolic process], in Neural Stem Cells, Cell Line, Tumor (PMID 27624276)
- the compound inhibits the reaction [Particulate Matter results in increased S-adenosylmethionine metabolic process], in Neural Stem Cells, Cell Line, Tumor (PMID 27624276)
- the compound inhibits the reaction [selenodiglutathione results in increased selenium compound metabolic process], in MCF-7 Cells (PMID 28070112)
- the compound inhibits the reaction [[selenodiglutathione results in increased selenium compound metabolic process] which results in increased import of Selenium], in MCF-7 Cells (PMID 28070112)
- the compound inhibits the reaction [arsenic acid results in increased stress granule assembly], in HeLa Cells (PMID 15316071)
- the compound inhibits the reaction [Camptothecin results in increased telomerase activity], in Prostate, Cell Line, Tumor (PMID 30851366)
- [CYP3A4 protein co-treated with NADP co-treated with the compound] results in increased triterpenoid metabolic process, in Cell-Free System (PMID 32633501)
- [[CYP3A4 protein co-treated with NADP co-treated with the compound] results in increased triterpenoid metabolic process] which results in increased chemical synthesis of malealdehyde analog, in Cell-Free System (PMID 32633501)
- [[[CYP3A4 protein co-treated with NADP co-treated with the compound] results in increased triterpenoid metabolic process] which results in increased chemical synthesis of malealdehyde analog] results in increased abundance of [the compound binds to malealdehyde analog], in Cell-Free System (PMID 32633501)
- [[CYP3A4 protein co-treated with NADP co-treated with the compound] results in increased triterpenoid metabolic process] which results in increased metabolism of nomilin, in Cell-Free System (PMID 32633501)
- [Ketoconazole results in decreased triterpenoid metabolic process] results in decreased abundance of [the compound binds to malealdehyde analog], in Microsomes, Liver (PMID 32633501)
- the compound promotes the reaction [Acetylcholine results in increased vasodilation], in Cardiovascular System (PMID 10440166)
- alpha-naphthoflavone inhibits the reaction [[NADP co-treated with the compound] results in increased xenobiotic metabolic process], in Microsomes, Liver (PMID 27769111)
- alpha-naphthoflavone inhibits the reaction [[[NADP co-treated with the compound] results in increased xenobiotic metabolic process] which results in increased oxidation of and results in increased glutathionylation of saracatinib], in Microsomes, Liver (PMID 27769111)
- [[Aroclors co-treated with the compound co-treated with Uridine Diphosphate Glucuronic Acid co-treated with Phosphoadenosine Phosphosulfate] results in increased xenobiotic metabolic process] inhibits the reaction [4-cumylphenol inhibits the reaction [Stanozolol binds to and results in increased activity of AR protein]], in Bone and Bones, Cell Line, Tumor (PMID 29162470)
- [[Aroclors co-treated with the compound co-treated with Uridine Diphosphate Glucuronic Acid co-treated with Phosphoadenosine Phosphosulfate] results in increased xenobiotic metabolic process] inhibits the reaction [4-tert-octylphenol binds to and results in increased activity of ESR1 protein], in Bone and Bones, Cell Line, Tumor (PMID 29162470)
- [[Aroclors co-treated with the compound co-treated with Uridine Diphosphate Glucuronic Acid co-treated with Phosphoadenosine Phosphosulfate] results in increased xenobiotic metabolic process] inhibits the reaction [4-tert-octylphenol inhibits the reaction [Stanozolol binds to and results in increased activity of AR protein]], in Bone and Bones, Cell Line, Tumor (PMID 29162470)
- [[Aroclors co-treated with the compound co-treated with Uridine Diphosphate Glucuronic Acid co-treated with Phosphoadenosine Phosphosulfate] results in increased xenobiotic metabolic process] inhibits the reaction [Aroclors promotes the reaction [Methoxychlor binds to and results in increased activity of ESR1 protein]], in Bone and Bones, Cell Line, Tumor (PMID 29162470)
- [[Aroclors co-treated with the compound co-treated with Uridine Diphosphate Glucuronic Acid co-treated with Phosphoadenosine Phosphosulfate] results in increased xenobiotic metabolic process] inhibits the reaction [Aroclors promotes the reaction [Methoxychlor inhibits the reaction [Stanozolol binds to and results in increased activity of AR protein]]], in Bone and Bones, Cell Line, Tumor (PMID 29162470)
- [[Aroclors co-treated with the compound co-treated with Uridine Diphosphate Glucuronic Acid co-treated with Phosphoadenosine Phosphosulfate] results in increased xenobiotic metabolic process] inhibits the reaction [Aroclors promotes the reaction [Norethynodrel binds to and results in increased activity of ESR1 protein]], in Bone and Bones, Cell Line, Tumor (PMID 29162470)
- [[Aroclors co-treated with the compound co-treated with Uridine Diphosphate Glucuronic Acid co-treated with Phosphoadenosine Phosphosulfate] results in increased xenobiotic metabolic process] inhibits the reaction [Aroclors results in increased susceptibility to Flutamide], in Bone and Bones, Cell Line, Tumor (PMID 29162470)
- [[Aroclors co-treated with the compound co-treated with Uridine Diphosphate Glucuronic Acid co-treated with Phosphoadenosine Phosphosulfate] results in increased xenobiotic metabolic process] inhibits the reaction [[Aroclors results in increased susceptibility to Flutamide] which results in increased activity of ESR1 protein], in Bone and Bones, Cell Line, Tumor (PMID 29162470)
- [[Aroclors co-treated with the compound co-treated with Uridine Diphosphate Glucuronic Acid co-treated with Phosphoadenosine Phosphosulfate] results in increased xenobiotic metabolic process] inhibits the reaction [Aroclors results in increased susceptibility to Ketoconazole], in Bone and Bones, Cell Line, Tumor (PMID 29162470)
- [[Aroclors co-treated with the compound co-treated with Uridine Diphosphate Glucuronic Acid co-treated with Phosphoadenosine Phosphosulfate] results in increased xenobiotic metabolic process] inhibits the reaction [[Aroclors results in increased susceptibility to Ketoconazole] which results in increased activity of ESR1 protein], in Bone and Bones, Cell Line, Tumor (PMID 29162470)
- [[Aroclors co-treated with the compound co-treated with Uridine Diphosphate Glucuronic Acid co-treated with Phosphoadenosine Phosphosulfate] results in increased xenobiotic metabolic process] inhibits the reaction [Aroclors results in increased susceptibility to Linuron], in Bone and Bones, Cell Line, Tumor (PMID 29162470)
- [[Aroclors co-treated with the compound co-treated with Uridine Diphosphate Glucuronic Acid co-treated with Phosphoadenosine Phosphosulfate] results in increased xenobiotic metabolic process] inhibits the reaction [[Aroclors results in increased susceptibility to Linuron] which results in increased activity of ESR1 protein], in Bone and Bones, Cell Line, Tumor (PMID 29162470)
- [[Aroclors co-treated with the compound co-treated with Uridine Diphosphate Glucuronic Acid co-treated with Phosphoadenosine Phosphosulfate] results in increased xenobiotic metabolic process] inhibits the reaction [Aroclors results in increased susceptibility to Spironolactone], in Bone and Bones, Cell Line, Tumor (PMID 29162470)
- [[Aroclors co-treated with the compound co-treated with Uridine Diphosphate Glucuronic Acid co-treated with Phosphoadenosine Phosphosulfate] results in increased xenobiotic metabolic process] inhibits the reaction [[Aroclors results in increased susceptibility to Spironolactone] which results in increased activity of ESR1 protein], in Bone and Bones, Cell Line, Tumor (PMID 29162470)
- [[Aroclors co-treated with the compound co-treated with Uridine Diphosphate Glucuronic Acid co-treated with Phosphoadenosine Phosphosulfate] results in increased xenobiotic metabolic process] inhibits the reaction [Aroclors results in increased susceptibility to vinclozolin], in Bone and Bones, Cell Line, Tumor (PMID 29162470)
- [[Aroclors co-treated with the compound co-treated with Uridine Diphosphate Glucuronic Acid co-treated with Phosphoadenosine Phosphosulfate] results in increased xenobiotic metabolic process] inhibits the reaction [[Aroclors results in increased susceptibility to vinclozolin] which results in increased activity of ESR1 protein], in Bone and Bones, Cell Line, Tumor (PMID 29162470)
- [[Aroclors co-treated with the compound co-treated with Uridine Diphosphate Glucuronic Acid co-treated with Phosphoadenosine Phosphosulfate] results in increased xenobiotic metabolic process] inhibits the reaction [bisphenol A binds to and results in increased activity of ESR1 protein], in Bone and Bones, Cell Line, Tumor (PMID 29162470)
- [[Aroclors co-treated with the compound co-treated with Uridine Diphosphate Glucuronic Acid co-treated with Phosphoadenosine Phosphosulfate] results in increased xenobiotic metabolic process] inhibits the reaction [bisphenol A inhibits the reaction [Stanozolol binds to and results in increased activity of AR protein]], in Bone and Bones, Cell Line, Tumor (PMID 29162470)
- [[Aroclors co-treated with the compound co-treated with Uridine Diphosphate Glucuronic Acid co-treated with Phosphoadenosine Phosphosulfate] results in increased xenobiotic metabolic process] inhibits the reaction [Estradiol binds to and results in increased activity of ESR1 protein], in Bone and Bones, Cell Line, Tumor (PMID 29162470)
- [[Aroclors co-treated with the compound co-treated with Uridine Diphosphate Glucuronic Acid co-treated with Phosphoadenosine Phosphosulfate] results in increased xenobiotic metabolic process] inhibits the reaction [Genistein binds to and results in increased activity of ESR1 protein], in Bone and Bones, Cell Line, Tumor (PMID 29162470)
- [[Aroclors co-treated with the compound co-treated with Uridine Diphosphate Glucuronic Acid co-treated with Phosphoadenosine Phosphosulfate] results in increased xenobiotic metabolic process] inhibits the reaction [Hexestrol binds to and results in increased activity of ESR1 protein], in Bone and Bones, Cell Line, Tumor (PMID 29162470)
- [[Aroclors co-treated with the compound co-treated with Uridine Diphosphate Glucuronic Acid co-treated with Phosphoadenosine Phosphosulfate] results in increased xenobiotic metabolic process] inhibits the reaction [kaempferol binds to and results in increased activity of ESR1 protein], in Bone and Bones, Cell Line, Tumor (PMID 29162470)
- [[Aroclors co-treated with the compound co-treated with Uridine Diphosphate Glucuronic Acid co-treated with Phosphoadenosine Phosphosulfate] results in increased xenobiotic metabolic process] promotes the reaction [Aroclors inhibits the reaction [4-cumylphenol binds to and results in increased activity of ESR1 protein]], in Bone and Bones, Cell Line, Tumor (PMID 29162470)
- [[Aroclors co-treated with the compound co-treated with Uridine Diphosphate Glucuronic Acid co-treated with Phosphoadenosine Phosphosulfate] results in increased xenobiotic metabolic process] promotes the reaction [Aroclors inhibits the reaction [4-tert-octylphenol binds to and results in increased activity of ESR1 protein]], in Bone and Bones, Cell Line, Tumor (PMID 29162470)
- [[Aroclors co-treated with the compound co-treated with Uridine Diphosphate Glucuronic Acid co-treated with Phosphoadenosine Phosphosulfate] results in increased xenobiotic metabolic process] promotes the reaction [Aroclors inhibits the reaction [butylbenzyl phthalate binds to and results in increased activity of ESR1 protein]], in Bone and Bones, Cell Line, Tumor (PMID 29162470)
- [[Aroclors co-treated with the compound co-treated with Uridine Diphosphate Glucuronic Acid co-treated with Phosphoadenosine Phosphosulfate] results in increased xenobiotic metabolic process] promotes the reaction [Aroclors inhibits the reaction [ethyl-p-hydroxybenzoate binds to and results in increased activity of ESR1 protein]], in Bone and Bones, Cell Line, Tumor (PMID 29162470)
- [[Aroclors co-treated with the compound co-treated with Uridine Diphosphate Glucuronic Acid co-treated with Phosphoadenosine Phosphosulfate] results in increased xenobiotic metabolic process] promotes the reaction [Aroclors inhibits the reaction [Testosterone inhibits the reaction [Stanozolol binds to and results in increased activity of ESR1 protein]]], in Bone and Bones, Cell Line, Tumor (PMID 29162470)
- Ketoconazole inhibits the reaction [[NADP co-treated with the compound] results in increased xenobiotic metabolic process], in Microsomes, Liver (PMID 27769111)
- Ketoconazole inhibits the reaction [[[NADP co-treated with the compound] results in increased xenobiotic metabolic process] which results in increased oxidation of and results in increased glutathionylation of saracatinib], in Microsomes, Liver (PMID 27769111)
- [NADP co-treated with the compound] results in increased xenobiotic metabolic process, in Microsomes, Liver (PMID 27769111)
- [[NADP co-treated with the compound] results in increased xenobiotic metabolic process] which results in increased oxidation of and results in increased glutathionylation of saracatinib, in Microsomes, Liver (PMID 27769111)
- Quinidine inhibits the reaction [[NADP co-treated with the compound] results in increased xenobiotic metabolic process], in Microsomes, Liver (PMID 27769111)
- Quinidine inhibits the reaction [[[NADP co-treated with the compound] results in increased xenobiotic metabolic process] which results in increased oxidation of and results in increased glutathionylation of saracatinib], in Microsomes, Liver (PMID 27769111)

Compound: Glutathione (MeSH D005978)
